Organism: Homo sapiens
Source: HPA subcellular, main location

Members (5):
1. ADRB3, CSTPP1, IFT140, INTU, MKS1

Category: Basal body